yojI
Escherichia coli K-12 MG1655, RegulonDB 14.5

Location: 2306972-2308615, reverse strand
Promoter sequences: the transcription start is the capital letter

Genes in order:
1. yojI (b2211): ABC transporter family protein / microcin J25 efflux protein

Transcription units:
- yojI, from promoter yojIp (sigma70), start -26 from yojI, sequence aaaaagaataaaaataagaattattattgctgtgcgcgcgaagatgtttaaactgcgggcTgtaattcattgtccgggttt; activated by Lrp-L-leucine, ppGpp. Weak evidence.
